Source: MiMeDB, the Microbial Metabolites Database

## Reactions (main precursor => main product)
N-Acetyl-D-mannosamine 6-phosphate => N-Acetylneuraminic acid 9-phosphate; enzyme: N-acetylneuraminic acid synthase; type: n-acetylneuraminate 9-phosphate pyruvate-lyase (pyruvate-phosphorylating); source VMH
Water => 2-Keto-3-Deoxy-D-Glycero-D-Galactononic Acid 9-Phosphate; enzyme: N-acetylneuraminic acid synthase; type: n-acetylneuraminate 9-phosphate pyruvate-lyase (pyruvate-phosphorylating); source VMH
N-Acetylneuraminic acid 9-phosphate => N-Acetylneuraminic acid; enzyme: acid phosphatase 5, tartrate resistant; type: n-acetylneuraminate 9-phosphate phosphohydrolase; source VMH

Subsystem: Aminosugar metabolism